Kinase: PRKCH (protein kinase C eta)
Organism: Homo sapiens
Source: PhosphoSitePlus kinase-substrate dataset
Notation: residue and position, then seven residues on each side, with modifiable residues in lower case

Substrates (8):
- GSK3A (glycogen synthase kinase 3 alpha): S21 sGrARtssFAEPGGG (in vivo and in vitro)
- GSK3B (glycogen synthase kinase 3 beta): S9 SGRPRttsFAEsCkP (in vivo and in vitro)
- GSTP1 (glutathione S-transferase pi 1): S185 SAYVGRLsARPkLkA in GST_C_3 (in vitro); S43 VETWQEGsLkAsCLy in GST_N (in vitro)
- ITGB2 (integrin subunit beta 2): S745 FEkEKLksQWNNDNP in Integrin_b_cyt (in vitro); T758 NPLFksAtttVMNPk in Integrin_b_cyt (in vitro)
- PRKCH (protein kinase C eta): S32 tRWsLRHsLFKkGHQ in C2 (in vitro); S28 GLQPtRWsLRHsLFK in C2 (in vitro)
- PRKD1 (protein kinase D1): S738 ARIIGEksFRRsVVG in Pkinase (in vivo and in vitro); S742 GEksFRRsVVGtPAy in Pkinase (in vivo and in vitro)
- PRKD2 (protein kinase D2): S706 ARIIGEksFRRsVVG in Pkinase (in vivo); S710 GEksFRRsVVGtPAy in Pkinase (in vivo); S876 QGLAERIsVL_____ (in vivo)
- PTPN11 (protein tyrosine phosphatase non-receptor type 11): S591 GLMQQQksFR_____ (in vivo); S576 CAEMREDsARVyENV (in vivo)
